Compound: 2-Methylisoborneol
KEGG compound C20243
Also called: 1,2,7,7-Tetramethyl-exo-bicycloheptan-2-ol

Properties
  Formula: C11H20O
  Exact mass: 168.1514
  Mol weight: 168.28

Reactions
  (E)-2-Methylgeranyl diphosphate + H2O <=> 2-Methylisoborneol + Diphosphate (R09973, EC 4.2.3.118)

Classification
  Lipids > PR  Prenol lipids > PR01 Isoprenoids > PR0102 C10 isoprenoids (monoterpenes) > PR010209 Menthane monoterpenoids

Cross-references
  CAS: 2371-42-8
  PubChem: 163311986
  LIPIDMAPS: LMPR0102090066
  KNApSAcK: C00011026
